A lipid-related gene of Drosophila melanogaster (LIPID MAPS Proteome Database).

Catalytic Activity: Acyl-CoA + 1-acyl-sn-glycero-3- phosphatidylserine = CoA + 1,2-diacyl-sn-glycero-3- phosphatidylserine.
Catalytic Activity: Acyl-CoA + 1-acyl-sn-glycero-3-phosphocholine = CoA + 1,2-diacyl-sn-glycero-3-phosphocholine.
Catalytic Activity: Acyl-CoA + 1-acyl-sn-glycero-3- phosphoethanolamine = CoA + 1,2-diacyl-sn-glycero-3- phosphoethanolamine.
Function: Acyltransferase which mediates the conversion of lysophosphatidylcholine (1-acyl-sn-glycero-3-phosphocholine or LPC) to phosphatidylcholine (1,2-diacyl-sn-glycero-3- phosphocholine or PC) (LPCAT activity). May also catalyze the conversion of lysophosphatidylethanolamine (1-acyl-2-hydroxy-sn- glycero-3-phosphoethanolamine or LPE) to phosphatidylethanolamine (1,2-diacyl-sn-glycero-3-phosphoethanolamine or PE) (LPEAT activity), as well as the conversion of lysophosphatidylserine (1- acyl-2-hydroxy-sn-glycero-3-phospho-L-serine or LPS) to phosphatidylserine (1,2-diacyl-sn-glycero-3-phospho-L-serine or PS) (LPSAT activity). Has a preference for unsaturated fatty acids such as arachidonic acid.
Pathway: Lipid metabolism; phospholipid metabolism.
Similarity: Belongs to the membrane-bound acyltransferase family.
Subcellular Location: Membrane ; Multi-pass membrane protein .
Tissue Specificity: During gastrulation, expressed mainly along the midline in the presumptive mesoderm. During germ band elongation, expressed in mesoderm and endoderm primordia and in the cephalic furrow. Expression in mesoderm and endoderm lineages continues during germ band shortening. At the end of this process, no longer detected in somatic mesoderm or endoderm layer with expression restricted to anterior and posterior domains of the visceral mesoderm.
GO function: 1-acylglycerophosphocholine O-acyltransferase activity (IEA); lysophospholipid acyltransferase activity (IDA)
GO process: germ cell migration (IGI); lipid modification (IMP); phospholipid biosynthetic process (IEA); plasma membrane organization (IGI); sperm individualization (IGI)
GO component: integral component of membrane (NAS); membrane (IDA)
Domains: Membrane bound O-acyl transferase, MBOAT

The entry described above is nes, nessy (Drosophila melanogaster).